Glycan: (Gal)2 (GlcNAc)4 (LFuc)1 (Man)3 (Neu5Ac)2
KEGG glycan G00206

Properties:
  Mass: 2370.2
  Composition: (Gal)2 (GlcNAc)4 (LFuc)1 (Man)3 (Neu5Ac)2
  Class: Glycoprotein; N-Glycan

Comment:
  LECTIN:
  Psathyrella velutina lectin [PMID:12851398]

References:
  1  [PMID:2124546] Hokke CH, Bergwerff AA, van Dedem GW, van Oostrum J, Kamerling JP, Vliegenthart JF. Sialylated carbohydrate chains of recombinant human glycoproteins expressed in Chinese hamster ovary cells contain traces of N-glycolylneuraminic acid. FEBS. Lett. 275 (1990) 9-14. 2  [PMID:2226797] Nimtz M, Noll G, Paques EP, Conradt HS. Carbohydrate structures of a human tissue plasminogen activator variant expressed in recombinant Chinese hamster ovary cells. FEBS. Lett. 271 (1990) 14-8. 3  [PMID:2503511] Spellman MW, Basa LJ, Leonard CK, Chakel JA, O'Connor JV, Wilson S, van Halbeek H. Carbohydrate structures of human tissue plasminogen activator expressed in Chinese hamster ovary cells. J. Biol. Chem. 264 (1989) 14100-11. 4  [PMID:12851398] Fukushima K, Ikehara Y, Kanai M, Kochibe N, Kuroki M, Yamashita K. A beta-N-acetylglucosaminyl phosphate diester residue is attached to the glycosylphosphatidylinositol anchor of human placental alkaline phosphatase: a target of the channel-forming toxin aerolysin. J. Biol. Chem. 278 (2003) 36296-303. 5  [PMID:3667593] Conradt HS, Egge H, Peter-Katalinic J, Reiser W, Siklosi T, Schaper K. Structure of the carbohydrate moiety of human interferon-beta secreted by a recombinant Chinese hamster ovary cell line. J. Biol. Chem. 262 (1987) 14600-5.
